Organism: Bos taurus
Type: enzyme
EC: 3.1.3.48
General function: Involved in protein binding
Specific function: Possible cell adhesion receptor. It possesses an intrinsic protein tyrosine phosphatase activity (PTPase) and dephosphorylates EPHA2 regulating its activity (By similarity).; FUNCTION: The first PTPase domain has enzymatic activity, while the second one seems to affect the substrate specificity of the first one.

## Associated metabolites
L-Tyrosine

## Pathways
EPO Signaling Pathway (SMP0120938); FAS signaling pathway ( CD95 ) (SMP0120939); Growth Hormone Signaling Pathway (SMP0120923); T Cell Receptor Signaling Pathway (SMP0120935)

Protein: Receptor-type tyrosine-protein phosphatase F (gene PTPRF, UniProt A7MBJ4, BMDBP01235)